Text mining of the figure suggests these Homo sapiens genes: BCR, ST3GAL4, NEUROD1, HNF1B, AGER, MOK, NFKB1, RELA, RELB, REL, NFKB2, ASPRV1

Caption: Proposed mechanism of senescence-mediated bone pathology in Type 2 Diabetes Mellitus (T2DM). Mice treated with a high-fat diet (HFD) and streptozotocin (STZ) develop classical symptoms of T2DM. In bone, increased advanced glycation endproducts (AGEs), such as CML, accumulate and contribute to AGE receptor (RAGE) pathway signaling. Additionally, accelerated senescence of osteocytes occurs in mice with T2DM. This is accompanied by a distinct senescence-associated secretory phenotype (SASP) consisting of upregulated NFκB- and matrix metalloproteinase (MMP)-pathway signaling. This senescent phenotype, together with AGEs accumulation and RAGE signaling, induce inflammation in the bone and are proposed to lead to reduced bone quality in T2DM. Reproduced from Eckhardt et al. (), with permission.
Paper: The Role of Senolytics in Osteoporosis and Other Skeletal Pathologies. Madison L. Doolittle, et al. Mech Ageing Dev. ;199:111565-111565. PMC8490322, F2
Pathway figure: Senolytics in Osteoporosis and Other Skeletal Pathologies
